Regulatory mechanisms of NLRP3 inflammasome in PF
Pulmonary fibrosis through the prism of NLRP3 inflammasome: mechanistic pathways and prospective therapeutic innovations. Mengxue Wang, et al. Front Immunol. 2025;16(NA). PMC12086142, F1

Regulatory mechanisms of NLRP3 inflammasome in PF. The NLRP3 inflammasome, mainly consisting of NLRP3, ASC, and pro-caspase-1, is supplied with components by the NF-κB signaling pathway. This complex can be activated in various cell types, particularly macrophages and type II alveolar epithelial cells. Activation of the inflammasome causes caspase-1 activation, leading to the maturation and release of IL-1β/IL-18 and GSDMD-mediated pyroptosis. A positive feedback loop between the NLRP3 inflammasome and NF-κB is established through IL-1β. ER stress, oxidative stress, autophagy, and metabolic changes such as glycolysis are all involved in regulating the levels of the NLRP3 inflammasome. TGF-β1 and NLRP3 inflammasome mutually enhance each other, collectively driving the progression of pulmonary fibrosis by promoting fibroblast differentiation into myofibroblasts and subsequent ECM accumulation. Figure was created with biorender.com

Automatic matches of the figure's words to Homo sapiens gene names (unchecked): MYD88, TGFB1, SMAD2, PINK1, NLRP3, NEK7, PFKFB3, GSDMD, SMAD3, SMAD4, TGFBI
